Golidocitinib (USAN/INN)
KEGG drug D12502

Properties
  Formula: C25H31N9O2
  Exact mass: 489.2601
  Mol weight: 489.57

Efficacy
  Anti-inflammatory, Antineoplastic, Janus kinase (JAK) inhibitor

Targets
  JAK1

Pathways of the targets
  PI3K-Akt signaling pathway (hsa04151)
  JAK-STAT signaling pathway (hsa04630)

Interactions
  DDI search

Class
  Anti-inflammatory
  DG01985  Disease modifying anti-rheumatic drug (DMARD)
  DG02020  JAK inhibitor

Classification
  Drug groups > Anti-inflammatory > DG01985  Disease modifying anti-rheumatic drug (DMARD) > DG02020  JAK inhibitor
  Target-based classification of drugs > Protein kinases > Non-receptor tyrosine kinases > JAK family > JAK1

Comment
  Treatment of autoimmune diseases and advanced cancers

Cross-references
  CAS: 2091134-68-6
  PubChem: 497620915
